Pathway figure: The role of HULC in hLCSCs
Paper: Long noncoding RNA HULC accelerates the growth of human liver cancer stem cells by upregulating CyclinD1 through miR675-PKM2 pathway via autophagy. Chen Wang, et al. Stem Cell Res Ther. 2020;11:8. PMC6942366, F8
Text mining of the figure suggests these Homo sapiens genes: HULC, MIR675, ATG7, ATG3, SIRT1

Caption: Schematic illustration of the role of HULC in hLCSCs
